Organisms with evidence: Escherichia coli str. K-12 substr. MG1655
Source: MetaCyc

Reactions in order:
1. a menaquinone [out] + sn-glycerol 3-phosphate => a menaquinol [out] + glycerone phosphate (EC 1.1.5.3)
   enzyme: glycerol-3-phosphate dehydrogenase, anaerobic [Escherichia coli], encoded by glpA (b2241) + glpB (b2242) + glpC (b2243); cofactors: a [FeS] iron-sulfur cluster, FAD, FMN; inhibited by 5,5'-dithio-bis-2-nitrobenzoate, p-chloromercuriphenylsulfonate; located in cytosol, inner membrane (sensu Gram-negative Bacteria)
2. a menaquinol + hydrogen peroxide [out] => a menaquinone + 2 H2O [out] (EC 1.11.1.-)
   enzyme: cytochrome c peroxidase [Escherichia coli], encoded by ccp (b3518); cofactors: heme c; located in inner membrane (sensu Gram-negative Bacteria), periplasm (sensu Gram-negative Bacteria)

Genes (4): glpA, glpB, glpC, ccp

The pathway described above is: glycerol-3-phosphate to hydrogen peroxide electron transport

Identifier: PWY0-1591
Pathway class: Electron Transfer Chains
Expected taxonomic range: Dikarya; Bacteria
